Biotransformation rule bt0363: 2,5-Dihydroxypyridine -> N-formylmaleamate (EAWAG-BBD)

Aerobic Likelihood: Neutral
EAWAG-BBD Reaction(s):
- 2,5-Dihydroxypyridine (Oc1ccc(O)nc1) + O2 => N-Formylmaleamate ([O-]C(=O)\C=C/C(=O)NC=O) + H+; catalysed by 2,5-dihydroxypyridine 5,6-dioxygenase (EC 1.13.11.9); reference: Gauthier JJ, Rittenberg SC. J Biol Chem (1971) 246(11): 3743-8.
Enzymes whose known reactions match this rule in silico (enviLink): 2,5-dihydroxypyridine 5,6-dioxygenase (EC 1.13.11.9).